Reaction: a 1-linoleoyl 2-acyl-sn-glycerol 3-phosphate + 2 an oxidized ferredoxin [iron-sulfur] cluster + 2 H2O = a 1-(9Z-octadecenoyl)-2-acyl-sn-glycero-3-phosphate + 2 a reduced ferredoxin [iron-sulfur] cluster + O2
Not balanced or not checked.
Compounds:
- a 1-linoleoyl 2-acyl-sn-glycerol 3-phosphate (MNXM147399; metacycM:1-Linoleoyl-L-Phosphatidate), C22H36O8P*, charge -2, SMILES [*]C(=O)O[C@H](COC(=O)CCCCCCC/C=C\C/C=C\CCCCC)COP(=O)([O-])[O-]
- an oxidized ferredoxin [iron-sulfur] cluster (MNXM178; metacycM:Oxidized-ferredoxins), Fe2S2*8, charge 2, SMILES [*][*][Fe+3]1([*][*])[S-2][Fe+3]([*][*])([*][*])[S-2]1
- H2O (WATER; mnx:WATER), H2O, charge 0, SMILES [H]O[H]
- a 1-(9Z-octadecenoyl)-2-acyl-sn-glycero-3-phosphate (MNXM147914; chebi:145397), C22H38O8P*, charge -2, SMILES [*]C(=O)O[C@H](COC(=O)CCCCCCC/C=C\CCCCCCCC)COP(=O)([O-])[O-]
- a reduced ferredoxin [iron-sulfur] cluster (MNXM169; metacycM:Reduced-ferredoxins), Fe2S2*8, charge 1, SMILES [*][*][Fe+2]1([*][*])[S-2][Fe+3]([*][*])([*][*])[S-2]1
- O2 (MNXM735438; chebi:15379), O2, charge 0, SMILES O=O

The same reaction in each source database:
- MetaCyc: a 1-oleoyl 2-acyl-sn-glycerol 3-phosphate + 2 a reduced ferredoxin [iron-sulfur] cluster + dioxygen + 2 H+ => a 1-linoleoyl 2-acyl-sn-glycerol 3-phosphate + 2 an oxidized ferredoxin [iron-sulfur] cluster + 2 H2O

Names: sn-1 oleoyl-lipid 12-desaturase
EC numbers: 1.14.19.45 (sn-1 oleoyl-lipid 12-desaturase)
Source identifiers: MetaCyc RXN-16068
MetaNetX MNXR119816
